BUB1 (Homo sapiens): relations recorded in HumanCyc
These relations were computed from reaction records, so a cited paper may support only one of the underlying steps.

BUB1 catalyses a step that follows the step catalysed by OGA [PMID 11788610].